Pathway: UMP biosynthesis via salvage pathway
Organism: Halobacterium salinarum (strain ATCC 700922 / JCM 11081 / NRC-1) (Halobacterium halobium)

Class: Pyrimidine metabolism

Sub-pathway: UMP from uracil
Step 1 of 1: Uracil phosphoribosyltransferase, gene upp (VNG_2305C), UniProt Q9HN05, EC 2.4.2.9
  UMP + diphosphate = 5-phospho-alpha-D-ribose 1-diphosphate + uracil [RHEA:13017]
  Cofactors: Mg(2+)
  Regulation: Allosterically activated by GTP.
  Function: Catalyzes the conversion of uracil and 5-phospho-alpha-D-ribose 1-diphosphate (PRPP) to UMP and diphosphate.
  Evidence for the pathway: by sequence model

Sub-pathway: UMP from uridine
Step 1 of 1: Uridine kinase, gene udk (VNG_1219G), UniProt Q9HQC9, EC 2.7.1.48
  uridine + ATP = UMP + ADP + H(+) [RHEA:16825]
  cytidine + ATP = CMP + ADP + H(+) [RHEA:24674]
  Location: Cytoplasm
  Evidence for the pathway: by sequence model
